hsa-miR-3125
Homo sapiens, miRTarBase

Content: experimentally tested microRNA to target interactions; genes are those of the organism named

Weak evidence from HITS-CLIP, PMID 19536157 (1):
- HDGFL3 (HDGF like 3)

Weak evidence from HITS-CLIP, PMID 23313552 (4):
AQP3 BAHD1 CYB561 PURB

Weak evidence from HITS-CLIP, PMID 23824327 (5):
- DERL2 (derlin 2)
- PPP1CC (protein phosphatase 1 catalytic subunit gamma)
- TMEM170B (transmembrane protein 170B)
- RELA (RELA proto-oncogene, NF-kB subunit)
- DDR2 (discoidin domain receptor tyrosine kinase 2)

Weak evidence from HITS-CLIP, PMID 27418678 (1):
- NFIC (nuclear factor I C)

Weak evidence from PAR-CLIP, PMID 20371350 (23):
COX6B1, CPE, KPNA6, YAP1, IGF1R, RAB6C, TRIM67, COA1, DIP2A, CCDC80, ALG14, SLC67A2, GRPEL2, WRN, FAM241A, VAMP8, CMTM4, SON, SULT1B1, CPNE2, FHIP1A, TMED10, RAB32

Weak evidence from PAR-CLIP, PMID 21572407 (8):
ASB16, FMC1-LUC7L2, LUC7L2, PEX11B, PNRC2, RPS6KA3, SC5D, ZNF460

Weak evidence from PAR-CLIP, PMID 22012620 (5):
BCL7A, CECR2, CELF1, FSIP2, ZNF566

Weak evidence from PAR-CLIP, PMID 22100165 (6):
AGPS, ELP2, EMX1, PLA2G5, PYGO1, VNN3P

Weak evidence from PAR-CLIP, PMID 22291592 (1):
PRR5L

Weak evidence from PAR-CLIP, PMID 23446348 (10):
EIF1AX, HDGF, BGN, MRPL51, SRSF4, FKBP1A, CCND2, GINS4, TM9SF3, FERRY3

Weak evidence from PAR-CLIP, PMID 23592263 (69):
AFF2, AMOTL2, ANKRD45, B4GALT1, BACE2, BTF3L4, BTG2, CASKIN1, CCDC86, CD4, CDK2, DNAJB4, DNM2, DUSP7, ENTHD1, FABP3, FARSA, GAP43, GNL1, HIF3A, HMGA1, HSP90AA1, IDH3A, IGDCC4, IGFBP5,
IP6K1, IPMK, LGALS3BP, MANEA, MAP2K7, MID1, MPDU1, NHLRC3, NLRP6, PABPC1L2A, PABPC1L2B, PHF19, PIM3, PIN1, PLEKHM2, PRKAR2A, PRSS16, RAB15, RBM28, RNF217, RPS24, SACK1G, SAMD4B, SDC2, SFMBT2,
SMKR1, SOD2, SPINDOC, SPRED1, TACR3, TBC1D13, THEM6, TMEM43, TTC14, TUBB2A, UCK1, USB1, VCP, WASL, WIPF2, ZC3H10, ZFP91, ZNF134, ZNF444

Weak evidence from PAR-CLIP, PMID 23708386 (1):
- EIPR1 (EARP complex and GARP complex interacting protein 1)

Weak evidence from PAR-CLIP, PMID 24398324 (5):
- AMOTL1 (angiomotin like 1)
- KRAS (KRas proto-oncogene, GTPase)
- MDM2 (MDM2 proto-oncogene)
- RNF185 (ring finger protein 185)
- SFT2D2 (SFT2 domain containing 2)

Weak evidence from PAR-CLIP, PMID 26701625 (33):
- CLUH (CLUH binding protein of NUMT mRNA)
- C8orf58 (chromosome 8 open reading frame 58)
- CFL1 (cofilin 1)
- ITM2C (integral membrane protein 2C)
- CLDN4 (claudin 4)
- HNRNPA0 (heterogeneous nuclear ribonucleoprotein A0)
- POM121C (POM121 transmembrane nucleoporin C)
- ADGRL1 (adhesion G protein-coupled receptor L1)
- C1orf115 (chromosome 1 open reading frame 115)
- ISCU (iron-sulfur cluster assembly enzyme)
- UBL5 (ubiquitin like 5)
- TMEM167A (transmembrane protein 167A)
- CTXN1 (cortexin 1)
- TUBB (tubulin beta class I)
- DBN1 (drebrin 1)
- KHNYN (KH and NYN domain containing)
- TSKU (tsukushi, small leucine rich proteoglycan)
- PLEKHM1 (pleckstrin homology and RUN domain containing M1)
- PRR14L (proline rich 14 like)
- TMEM138 (transmembrane protein 138)
- TRIR (telomerase RNA component interacting RNase)
- RNF187 (ring finger protein 187)
- RHBDF2 (rhomboid 5 homolog 2)
- SATB2 (SATB homeobox 2)
- RPS6KA4 (ribosomal protein S6 kinase A4)
- HGS (hepatocyte growth factor-regulated tyrosine kinase substrate)
- TMEM127 (transmembrane protein 127)
- NPLOC4 (NPL4 homolog, ubiquitin recognition factor)
- SMG1 (SMG1 nonsense mediated mRNA decay associated PI3K related kinase)
- PDGFB (platelet derived growth factor subunit B)
- ACACA (acetyl-CoA carboxylase alpha)
- C1QTNF1 (C1q and TNF related 1)
- SLC26A9 (solute carrier family 26 member 9)

Weak evidence from PAR-CLIP, PMID 27292025 (11):
ATP6V1E1, DCBLD2, DRG1, ERGIC1, FIGN, HMGN2, MAN1A2, NBPF11, OTUD4, TCP1, UNC5CL
